Organism: Mus musculus
Source: miRTarBase
Content: experimentally tested microRNA to target interactions; genes are those of the organism named

Repressed targets with strong evidence (11):
- Ccnd2 (cyclin D2): Luciferase reporter assay; PMID 26567220
- Bcl2 (B cell leukemia/lymphoma 2): Luciferase reporter assay, qRT-PCR, Western blot (site GAAUAAGAAACCCUGUGCUGCUA); Western blot, Luciferase reporter assay, qRT-PCR, rna-seq; PMID 22123611, 34094711, 21622680
- Cdk6 (cyclin dependent kinase 6): Immunohistochemistry, Luciferase reporter assay, Northern blot, qRT-PCR, Western blot (site ACCGUCGUGUUAACCAGTCGU, ACCGUCGUAAGUUCCAATCUU); PMID 19441017
- Zfp423 (zinc finger protein 423): Luciferase reporter assay, qRT-PCR, Western blot; PMID 25903991
- Ccnd1 (cyclin D1): Immunohistochemistry, Luciferase reporter assay, Northern blot, qRT-PCR, Western blot (site AUCGUCGCGUUAUUCUUUUAC, AUCGUCGUUUGUUACACUUUC); PMID 19441017
- Bace1 (beta-site APP cleaving enzyme 1): Luciferase reporter assay (site UUGGAAAUUUUGCUGCUU, UUGGAAAUUUUGCCTAUU); PMID 22721728
- Mmp2 (matrix metallopeptidase 2): Luciferase reporter assay; PMID 26989874
- Arl2 (ADP-ribosylation factor-like 2): Luciferase reporter assay, qRT-PCR, Western blot (site AACCCCACCAUGACCUGCUGCUG, AACCCCACCAUGACCUGCUGCUGCUAU); PMID 20007690
- Sirt1 (sirtuin 1): Luciferase reporter assay, Reporter assay;Western blot (site uaauauuuuggacugcuguu, taaagtattcctctgttgctt); PMID 21622680
- Ccne1 (cyclin E1): Luciferase reporter assay; PMID 26567220
- Bcl2l2 (BCL2-like 2): Western blot (site UGUGGUGGGUUUUGGUGCUGCUG, CCAAGGUGCUAACAUUGCUGCUC); PMID 24070634

Weak evidence from HITS-CLIP, PMID 19536157 (2):
Irgq Bicd1

Weak evidence from HITS-CLIP, PMID 21258322 (15):
- Pacsin2 (protein kinase C and casein kinase substrate in neurons 2)
- Armcx6 (armadillo repeat containing, X-linked 6)
- Fbxo21 (F-box protein 21)
- Fgd4 (FYVE, RhoGEF and PH domain containing 4)
- Tacc1 (transforming, acidic coiled-coil containing protein 1)
- Klc1 (kinesin light chain 1)
- Bri3bp (Bri3 binding protein)
- Tifab (TRAF-interacting protein with forkhead-associated domain, family member B)
- Idua (iduronidase, alpha-L)
- Dhdh (dihydrodiol dehydrogenase)
- Lpcat2b (lysophosphatidylcholine acyltransferase 2B)
- Bcl11b (B cell leukemia/lymphoma 11B)
- Trim2 (tripartite motif-containing 2)
- Nucleolin (nucleolin multifunctional protein)
- Mapkap1 (mitogen-activated protein kinase associated protein 1)

Weak evidence from HITS-CLIP, PMID 23597149 (6):
- Angel1 (angel homolog 1)
- Ddx19b (DEAD box helicase 19b)
- Itgav (integrin alpha V)
- Pomk (protein-O-mannose kinase)
- Sorcs2 (sortilin-related VPS10 domain containing receptor 2)
- Spsb4 (splA/ryanodine receptor domain and SOCS box containing 4)

Weak evidence from HITS-CLIP, PMID 25083871 (3):
Creb5, Erlin2, Rnf168

microRNA: mmu-miR-195a-5p
